# Lac
Organism: Drosophila melanogaster
Protein name: Lachesin

Receptors in cell-cell communication lists:
- Lac (Lachesin): listed by FlyPhoneDB2; other; high rank; annotation